Pathway figure: Simplified GA metabolic pathway in flowering plants
Paper: Gibberellin Metabolism in Flowering Plants: An Update and Perspectives. Juan He, et al. Front Plant Sci. 2020;11:532. PMC7248407, F1

Caption: Simplified GA metabolic pathway in flowering plants. All enzymes mapped to the GA metabolic pathway, except GA13ox from Tripterygium wilfordii, were verified with enzymatic assays and the chemical profiling of transgenic plants. P450s (ER membrane-associated proteins) in this pathway are highlighted in blue, while 2-oxoglutarate-dependent dioxygenases (2-ODDs, cytosolic proteins) are highlighted in purple. All dashed lines indicate enzymatic a step that has not yet been characterized at the genetic level in any flowering plant. The genes/enzymes characterized from Arabidopsis and rice are marked in black and blue, respectively. The carbon backbone of GA12 is labeled with numbers, and the bioactive GAs (GA1, GA3, GA4, GA7, and DHGA12) are marked in red. The Arabidopsis GA-deficient mutants (ga1 to ga5) used for map-based cloning are shown in parentheses next to the corresponding genes. CPS, ent-copalyl diphosphate synthase; GAMT, GA methyltransferase; GAS2, gain of function in ABA-modulated seed germination 2; GGPPS, geranylgeranyl diphosphate synthase; KAO, ent-kaurenoic acid oxidase; KO, ent-kaurene oxidase; KS, ent-kaurenoic acid synthase; MEP, 2-C-methyl-D-erythritol 4-phosphate.
